Pathway: polypeptide chain elongation
Organism: Prochlorococcus marinus (strain AS9601)

Class: Protein biosynthesis

Member: Elongation factor P, gene efp (A9601_00251), UniProt A2BNF2
  Location: Cytoplasm
  Function: Involved in peptide bond synthesis. Stimulates efficient translation and peptide-bond synthesis on native or reconstituted 70S ribosomes in vitro. Probably functions indirectly by altering the affinity of the ribosome for aminoacyl-tRNA, thus increasing their reactivity as acceptors for peptidyl transferase.
  Evidence for the pathway: by sequence model
